Curated chemical-gene interactions, Comparative Toxicogenomics Database
Organism: Mesocricetus auratus

Interactions in context:
- the compound binds to and results in decreased activity of CNR1 protein (PMID 18582849)
- the compound inhibits the reaction [3-(2-hydroxy-4-(1,1-dimethylheptyl)phenyl)-4-(3-hydroxypropyl)cyclohexanol binds to and results in increased activity of CNR1 protein] (PMID 18582849)

Compound: LY 320135 (MeSH C110158)
